[Pyruvate dehydrogenase (acetyl-transferring)] (cpd11834) in ModelSEED biochemistry

formula C4H6N2O3R2, charge 0, mass 132.0; SMILES *NC(=O)[C@H](CO)NC(*)=O

KEGG C01256

Formed in:
- H2O + [Pyruvate dehydrogenase (acetyl-transferring)] phosphate <=> Phosphate + [Pyruvate dehydrogenase (acetyl-transferring)] (rxn06384, EC 3.1.3.43)
Consumed in:
- ATP + [Pyruvate dehydrogenase (acetyl-transferring)] <=> ADP + H+ + [Pyruvate dehydrogenase (acetyl-transferring)] phosphate (rxn06383, EC 2.7.11.2)